Pathway figure: K13 Blocks KSHV Lytic Replication and Deregulates vIL6 and hIL6 Expression: A Model of Lytic Replication Induced Clonal Selection in Viral Oncogenesis
Paper: K13 Blocks KSHV Lytic Replication and Deregulates vIL6 and hIL6 Expression: A Model of Lytic Replication Induced Clonal Selection in Viral Oncogenesis. Jinshun Zhao, et al. PLoS One. 2007;2(10):e1067. PMC2020437, Figure 8
Automatic matches of the figure's words to Homo sapiens gene names (unchecked): STAT4, STAT3, STAT5B, STAT1, STAT2, AKT3, STAT6, CFLAR, STAT5A, MCL1, AKT1, IFNA1, AKT2

Caption: Infection with KSHV leads to a population of latently-infected cells with varying levels of K13 expression. Cells with low K13 expression are eliminated by apoptosis and lytic replication, while those with intermediate to high expression are stimulated to proliferate through the stimulatory effect of the NF-κB pathway on cell cycle and through the secretion of growth-promoting cytokines (e.g. hIL6). Elevated K13 expression also blocks the production of key viral proteins needed for lytic replication, thereby protecting cells from lytic replication-induced cell death. However, K13 has a permissive effect on RTA-induced vIL6 production and cooperates with it to stimulate hIL6 secretion further, thereby dysregulating the lytic gene expression program. The dysregulated expression of viral and cellular genes leads to further deregulation of signaling pathways controlling cellular survival, proliferation, immune response, and angiogenesis, initially leading to polyclonal expansion and, subsequently, through the accumulation of additional genetic and epigenetic alterations, to monoclonal cellular proliferation. Increased K13 expression, either alone or in combination with other viral (e.g. vCyclin, LANA-1, vGPCR and K1) and cellular proteins (e.g. proinflammatory cytokines) may lead to dysregulated expression of additional viral and cellular proteins in a cell-type and context-dependent manner, which may contribute to the pathogenesis of different cancers associated with KSHV infection. It is conceivable that acquisition of secondary genetic and epigenetic changes in the later stages of the disease may reduce or obviate the need for continuous K13 expression and NF-κB activity in some cases (not depicted).
